A biosynthetic gene cluster
Organism: Acanthopleuribacter pedis KCTC 12899 (NCBI taxon 442870)
Biosynthetic class: NRPS, Type I; PKS, Trans-AT type I
Locus: JAFREP010000010.1, positions 35421-179663. Evidence linking the locus to the compound: Correlation of genomic and metabolomic data
Annotation: completeness unknown, quality questionable.

Genes, in cluster order
- J3U88_12545 (MBO1319293.1; 272 aa, + strand): VOC family protein
- J3U88_12550 (MBO1319294.1; 232 aa, - strand): hypothetical protein
- J3U88_12555 (MBO1319295.1; 231 aa, - strand): hypothetical protein
- J3U88_12560 (MBO1319296.1; 373 aa, - strand): DUF1679 domain-containing protein. predicted role: biosynthetic, additional; domains APH
- J3U88_12565 (MBO1319297.1; 247 aa, - strand): enoyl-CoA hydratase/isomerase family protein. predicted role: biosynthetic, additional; domain order ECH
- J3U88_12570 (MBO1319298.1; 266 aa, - strand): enoyl-CoA hydratase/isomerase. predicted role: biosynthetic, additional; domain order ECH
- J3U88_12575 (MBO1319299.1; 423 aa, - strand): hydroxymethylglutaryl-CoA synthase family protein. predicted role: biosynthetic; domains Chal_sti_synt_N
- J3U88_12580 (MBO1319300.1; 713 aa, - strand): ABC transporter ATP-binding protein. predicted role: transport
- fabD (J3U88_12585, MBO1319301.1; 845 aa, + strand): ACP S-malonyltransferase. predicted role: biosynthetic; domain order PKS_AT; EC 2.3.1.39
- J3U88_12590 (MBO1319302.1; 82 aa, + strand): acyl carrier protein. predicted role: biosynthetic, additional; domain order PP-binding
- J3U88_12595 (MBO1319303.1; 410 aa, + strand): hypothetical protein. predicted role: biosynthetic; domain order PKS_KS(Iterative-KS)
- J3U88_12600 (MBO1319304.1; 442 aa, + strand): metallophosphoesterase
- J3U88_12605 (MBO1319305.1; 388 aa, + strand): 6-bladed beta-propeller
- J3U88_12610 (MBO1319306.1; 3902 aa, + strand): amino acid adenylation domain-containing protein. predicted role: biosynthetic; domain order AMP-binding - PCP - nMT - PKS_KS(Trans-AT-KS) - Trans-AT_docking - PKS_PP - PKS_KS(Trans-AT-KS) - Trans-AT_docking - PKS_KR - PKS_KR - ACP
- J3U88_12615 (MBO1319307.1; 6493 aa, + strand): amino acid adenylation domain-containing protein. predicted role: biosynthetic; domain order PKS_KS(Trans-AT-KS) - PP-binding - Condensation_LCL - AMP-binding - PCP - PKS_KS(Trans-AT-KS) - Trans-AT_docking - PKS_DH2 - PKS_KR - cMT - ACP - ACP - PKS_ER - PKS_KS(Trans-AT-KS) - Trans-AT_docking - ACP - PKS_KS(Trans-AT-KS) - Trans-AT_docking - PKS_PP - Heterocyclization - Heterocyclization
- J3U88_12620 (MBO1319308.1; 4566 aa, + strand): amino acid adenylation domain-containing protein. predicted role: biosynthetic; domain order AMP-binding - PCP - PP-binding - PKS_KS(Trans-AT-KS) - PKS_PP - PKS_KS(Trans-AT-KS) - Trans-AT_docking - PKS_DH2 - PKS_KR - PP-binding - PKS_KS(Trans-AT-KS) - Trans-AT_docking - PKS_KR - PP-binding
- J3U88_12625 (MBO1319309.1; 384 aa, + strand): LLM class flavin-dependent oxidoreductase. predicted role: other
- J3U88_12630 (MBO1319310.1; 8170 aa, + strand): SDR family NAD(P)-dependent oxidoreductase. predicted role: biosynthetic; domain order PKS_KS(Trans-AT-KS) - PKS_DH - PKS_PP - PKS_KS(Trans-AT-KS) - PP-binding - PKS_KS(Trans-AT-KS) - Trans-AT_docking - PKS_KR - cMT - ACP - PKS_KS(Trans-AT-KS) - Trans-AT_docking - PKS_KR - PKS_PP - PKS_KS(Trans-AT-KS) - oMT - ACP - PKS_KS(Trans-AT-KS) - Trans-AT_docking - cMT - PKS_PP - PKS_PP - PKS_KS(Trans-AT-KS) - Trans-AT_docking - PKS_KR - ACP
- J3U88_12635 (MBO1319311.1; 5801 aa, + strand): SDR family NAD(P)-dependent oxidoreductase. predicted role: biosynthetic; domain order PKS_KS(Trans-AT-KS) - PKS_DHt - ACP - PKS_KS(Trans-AT-KS) - Trans-AT_docking - PKS_KR - PKS_PP - PKS_KS(Trans-AT-KS) - Trans-AT_docking - oMT - PP-binding - PKS_KS(Trans-AT-KS) - Trans-AT_docking - PKS_KR - cMT - PKS_PP - PKS_KS(Trans-AT-KS) - Trans-AT_docking - PKS_KR
- J3U88_12640 (MBO1319312.1; 5632 aa, + strand): SDR family NAD(P)-dependent oxidoreductase. predicted role: biosynthetic; domain order cMT - ACP - PKS_KS(Trans-AT-KS) - Trans-AT_docking - PKS_DH2 - PKS_KR - cMT - PKS_PP - PKS_KS(Trans-AT-KS) - Trans-AT_docking - ACP_beta - ACP_beta - PKS_KS(Trans-AT-KS) - PP-binding - Trans-AT_docking - PKS_DH2 - PKS_KR - PKS_PP - PKS_KS(Trans-AT-KS) - Trans-AT_docking
- J3U88_12645 (MBO1319313.1; 4745 aa, + strand): amino acid adenylation domain-containing protein. predicted role: biosynthetic; domain order ECH - ACP_beta - ACP_beta - PKS_KS(Trans-AT-KS) - Trans-AT_docking - PP-binding - Condensation_LCL - AMP-binding - PCP - PKS_KS(Trans-AT-KS) - Trans-AT_docking - PKS_DH2 - PKS_KR - PKS_PP - PKS_KS(Trans-AT-KS)
- J3U88_12650 (MBO1319314.1; 2634 aa, + strand): amino acid adenylation domain-containing protein. predicted role: biosynthetic; domain order PKS_DH2 - ACP - PKS_KS(Trans-AT-KS) - PKS_PP - Trans-AT_docking - ACP - Condensation_LCL - AMP-binding - PCP - Thioesterase

References: doi:10.5281/zenodo.8013901, doi:10.3929/ethz-b-000601688

This cluster makes 21-methoxy-calyculinamide (MIBiG BGC0002814).

Compounds
- 21-methoxy-calyculinamide: C51H85N4O16P, 1040.5698 Da; SMILES [H][C@@]1(O[C@]2(C[C@H](OC)[C@H](C)[C@]([H])(C\C=C\C3=COC(=N3)C(C)CCNC(=O)C(O)[C@H](O)C(COC)N(C)C)O2)C(C)(C)[C@H]1OP(O)(O)=O)[C@H](C[C@H](O)C(C)[C@H](O)C(C)\C=C(/C)\C(\C)=C\C=C\C(\C)=C/C(N)=O)OC; bioactivity: cytotoxic; structure evidence: NMR